MNXR192062: D-Glucose:NAD+ 1-oxidoreductase

Reaction: NADH (MNXM10) + D-glucono-1,5-lactone (MNXM1369177) + H(+) (MNXM1) = alpha-D-glucose (MNXM1105027) + NAD(+) (MNXM8)
Mass and charge balanced.
Compounds:
- NADH (MNXM10; chebi:57945), C21H27N7O14P2, charge -2, SMILES NC(=O)C1=CN([C@@H]2O[C@H](COP(=O)([O-])OP(=O)([O-])OC[C@H]3O[C@@H](N4C=NC5=C4N=CN=C5N)[C@H](O)[C@@H]3O)[C@@H](O)[C@H]2O)C=CC1
- D-glucono-1,5-lactone (MNXM1369177; chebi:16217), C6H10O6, charge 0, SMILES O=C1O[C@H](CO)[C@@H](O)[C@H](O)[C@H]1O
- H(+) (MNXM1; mnx:PROTON), H, charge 1, SMILES [H+]
- alpha-D-glucose (MNXM1105027; chebi:17925), C6H12O6, charge 0, SMILES OC[C@H]1O[C@H](O)[C@H](O)[C@@H](O)[C@@H]1O
- NAD(+) (MNXM8; chebi:57540), C21H26N7O14P2, charge -1, SMILES NC(=O)C1=CC=C[N+]([C@@H]2O[C@H](COP(=O)([O-])OP(=O)([O-])OC[C@H]3O[C@@H](N4C=NC5=C4N=CN=C5N)[C@H](O)[C@@H]3O)[C@@H](O)[C@H]2O)=C1
EC numbers: 1.1.1.118 (glucose 1-dehydrogenase (NAD(+)))

The same reaction in each source database:
- ModelSEED rxn15024 (D-Glucose:NAD+ 1-oxidoreductase; R00300): NAD + alpha-D-Glucose = NADH + H+ + Gluconolactone
